Automatic matches of the figure's words to Caenorhabditis elegans gene names (unchecked): hen-1, prde-1, tofu-4, tofu-5, pid-1, tofu-1, tofu-2, tofu-6, tofu-7, prg-1

Caption: piRNA pathway and 21U-RNA pathway. (A) Primary piRNA processing and ping-pong amplification cycle in fly. piRNA precursor transcripts are produced from piRNA loci and are cleaved by an endonuclease Zucchini (Zuc). The PIWI proteins Aubergine (Aub) or PIWI with co-chaperones select the piRNA precursor fragments with enrichment for those with 5′U. The loaded piRNA precursor fragment in PIWI or Aub is then trimmed on the 3′ end by a hypothetical exonuclease Trimmer, and 2′-O-methylated at the 2′ position of the 3′ nucleotide by the Hen1 methyltransferase. In the ping-pong amplification pathway, Aub with the mature piRNA targets transcripts bearing the complementary site. The 5′U on the mature piRNA would base pair with an A located on the complementary site. Cleavage occurs 10 nucleotides (inclusive of A) upstream of A, forming the new 5′ end. Shu and HSP83 facilitate the removal of the cleaved 5′ upstream fragment. The cleaved 3′ fragment is then passed to AGO3 and trimmed by Trimmer followed by Hen1 methylation at the 3′ end to form the secondary piRNA/AGO3 complex. This complex recognizes the complementary transcripts from the piRNA clusters and continues the cycle to amplify piRNAs. (B) piRNAs from mRNA 3′ UTR. piRNAs from mRNA 3’UTR were found in complexes containing PIWI family proteins. Zuc and Shu are required for production of 3′ UTR piRNAs, suggesting that 3′ UTR piRNAs are recognized by a mechanism similar to the primary piRNA processing pathway. (C) 21U-RNA pathway in worm produces piRNAs from the 21U gene. The majority of 21U-RNAs are generated from loci bearing the upstream CTGTTTCA and YRNT motifs (Y = pyrimidine, R = purine, N = any nucleotide). The CTGTTTCA motif is recognized by Forkhead transcription factors to enhance precursor transcription. R corresponds to the transcription start site of the 21U precursor, which is ~26 nt in length. The precursor RNA is loaded to the PIWI ortholog PRG-1. The extra nucleotides at the 5′ and 3′ ends are removed to produce mature 21U-RNAs. 21U RNA can trigger amplification of siRNA to regulate mRNAs and transposons. Recently, factors involved in 21U-RNAs were discovered. Some factors (Forkhead transcription factors, PRDE1, TOFU-3, TOFU-4, and TOFU-5) are involved in precursor biosynthesis, whereas the others (PID-1, TOFU-1, TOFU-2, TOFU-6, and TOFU-7) are involved in processing of 21U-RNA precursors.
Paper: Argonaute-dependent small RNAs derived from single-stranded, non-structured precursors. Li-Ling Chak, et al. Front Genet. 2014;5:172. PMC4050365, F4
Pathway figure: piRNA pathway and 21U-RNA pathway
